Organism: Arabidopsis thaliana
Source: AraCyc PMN 17

Steps:
1. glucobrassicin + H2O => (indol-3-yl)-N-(sulfonatooxy)methanimidothioate + D-glucopyranose + H+ (EC 3.2.1.147)
   enzyme: indol-3-ylmethylglucosinolate glucohydrolase, encoded by PEN2 (AT2G44490)
2. (indol-3-yl)-N-(sulfonatooxy)methanimidothioate => indolylmethylisothiocyanate + sulfate (spontaneous)
3. indolylmethylisothiocyanate + glutathione => indol-3-ylmethylisothiocyanate-glutathione (EC 2.5.1.18)
   no enzyme is linked to this step in the database
4. indol-3-ylmethylisothiocyanate-glutathione + H2O => indol-3-ylmethylisothiocyanate-[γ-Glu-Cys} + glycine (EC 3.4.17.25)
   no enzyme is linked to this step in the database
5. indol-3-ylmethylisothiocyanate-[γ-Glu-Cys} + H2O => indol-3-ylmethylisothiocyanate-L-cysteine + L-glutamate (EC 3.4.19.13)
   no enzyme is linked to this step in the database
6. indol-3-ylmethylisothiocyanate-L-cysteine => 3-(aminomethyl)indole + raphanusamate
   no enzyme is linked to this step in the database
7. glucobrassicin + dioxygen + a reduced [NADPH-hemoprotein reductase] => 4-hydroxyglucobrassicin + an oxidized [NADPH-hemoprotein reductase] + H2O (EC 1.14.13)
   enzyme: CYP81F1 monooxygenase, encoded by AT4G37430; evidence: PMID 21317374. Note: In Arabidopsis, there are four members in the CYP81F subfamily. Heterologous expression and enzyme assay indicated that all four catalyzed the conversion of I3M to 1OH-I3M. However, Genetics data indicated that CYP81F4 is mainly responsible for the generation of 1MO-I3M, the downstream methylated product of 1OH-I3M, in vivo. 1MO-I3M was virtually absent in CYP81F4 knockout mutants [PMID 21317374]. CYP81F1, CYP81F2 and CYP81F3, but not CYP81F4, catalyzed the conversion of I3M to 4OH-I3M. But mutant glucosinolate profiling data only supported the in vivo role of CYP81F2 and CYP81F3. The biological role of CYP81F1 remains to be identified [PMID 21317374].
   enzyme: CYP81F2 monooxygenase, encoded by AT5G57220; evidence: PMID 21317374. Note: In Arabidopsis, there are four members in the CYP81F subfamily. Heterologous expression and enzyme assay indicated that all four catalyzed the conversion of I3M to 1OH-I3M. However, Genetics data indicated that CYP81F4 is mainly responsible for the generation of 1MO-I3M, the downstream methylated product of 1OH-I3M, in vivo. 1MO-I3M was virtually absent in CYP81F4 knockout mutants [PMID 21317374]. CYP81F1, CYP81F2 and CYP81F3, but not CYP81F4, catalyzed the conversion of I3M to 4OH-I3M. But mutant glucosinolate profiling data only supported the in vivo role of CYP81F2 and CYP81F3. The biological role of CYP81F1 remains to be identified [PMID 21317374].
   enzyme: enzyme, encoded by AT1G66540, AT2G23220, AT5G36220, AT4G37320, AT5G67310, AT2G23190
   enzyme: CYP81F3 monooxygenase, encoded by AT4G37400; evidence: PMID 21317374. Note: In Arabidopsis, there are four members in the CYP81F subfamily. Heterologous expression and enzyme assay indicated that all four catalyzed the conversion of I3M to 1OH-I3M. However, Genetics data indicated that CYP81F4 is mainly responsible for the generation of 1MO-I3M, the downstream methylated product of 1OH-I3M, in vivo. 1MO-I3M was virtually absent in CYP81F4 knockout mutants [PMID 21317374]. CYP81F1, CYP81F2 and CYP81F3, but not CYP81F4, catalyzed the conversion of I3M to 4OH-I3M. But mutant glucosinolate profiling data only supported the in vivo role of CYP81F2 and CYP81F3. The biological role of CYP81F1 remains to be identified [PMID 21317374].
8. S-adenosyl-L-methionine + 4-hydroxyglucobrassicin => 4-methoxyglucobrassicin + S-adenosyl-L-homocysteine + H+ (EC 2.1.1)
   enzyme: enzyme, encoded by AT5G37170, AT1G21110, AT5G53810, AT1G77530, AT1G21130
   enzyme: indole glucosinolate methyltransferase, encoded by IGMT1 (AT1G21100), IGMT2 (AT1G21120)
9. 4-methoxyglucobrassicin + H2O => 4-methoxy-3-indolylmethyl glucosinolate aglycone + D-glucopyranose + H+ (EC 3.2.1.147)
   enzyme: 4-methoxy-3-indolylmethylglucosinolate glucohydrolase, encoded by PEN2 (AT2G44490)
10. 4-methoxy-3-indolylmethyl glucosinolate aglycone => 4-methoxy-3-indolylmethylisothiocyanate + sulfate (spontaneous)
11. 4-methoxy-3-indolylmethylisothiocyanate + glutathione => (glutathion-S-yl)-4-methoxy-3-indolylmethylisothiocyanate (EC 2.5.1)
   no enzyme is linked to this step in the database
12. (glutathion-S-yl)-4-methoxy-3-indolylmethylisothiocyanate + 2 H2O => 4-methoxy-3-indolylmethylamine + raphanusamate + L-glutamate + glycine
   no enzyme is linked to this step in the database

Genes (18): PEN2, CYP91A2, CYP81F2, AT1G66540, CYP81D6, CYP81D1, CYP81D5, CYP81F3, CYP81G1, CYP81D7, AT5G37170, IGMT1, IGMT3, AT5G53810, IGMT2, AT1G77530, IGMT4, IGMT5

This is the pathway indole glucosinolate activation (intact plant cell)

Identifier: PWYQT-4477
Pathway class: Glucosinolate Activation
References: PMID 19095900, 17139450, 18346197, 16293760

Summary:
Supporting evidence for this pathway in Arabidopsis thaliana col: The expected taxonomic range of the pathway includes Arabidopsis thaliana col, and, enzyme(s) that catalyzes one or more of the key reactions in this pathway were predicted in Arabidopsis thaliana col. Summary from MetaCyc: Glucosinolates are 1-thio-β-D-glucosides. They are found prominently in the order Capparales, which include cabbage, mustard, oilseed rape, broccoli, and the model plant Arabidopsis. Many glucosinolate-producing plants have typical sharp taste and odor that are caused by their glucosinolates. The glucosinolates play an important role in plant defense. Upon herbivore attack glucosinolates are hydrolyzed and broken down to toxic compounds in a process that starts with the action of "EC 3.2.1.147, myrosinase. The myrosinases are S-glycosidases that remove the sugar moiety from glucosinolates, leaving unstable thiohydroximate-O-sulfate products that undergo spontaneous hydrolysis to form isothiocyanates. The resulting isothiocyantaes are bioactive, and have been shown to have antimicrobial and insecticidal activities. In the presence of specific plant proteins, some glucosinolate hydrolysis products are diverted away from isothiocyanate. EC 4.99.1.M4, nitrile-specifier proteins (NSPs) are known to catalyze the formation of nitriles. EC 4.99.1.M5, epithiospecifier proteins (ESPs) are responsible for the formation either nitriles or epithionitriles, depending on the structure of the parent glucosinolate (see glucosinolate activation), and EC 4.99.1.M6, thiocyanate-forming proteins (TFPs) are known to catalyze the formation of thiocyanates [PMID 17139450]. About This Pathway Unlike aliphatic and aromatic glucosinolates, the immediate degradation of indole glucosinolates was considered to form only nitriles and isothiocyanates, which are degraded further into a assortment of compounds (see indole glucosinolate activation (herbivore attack)) [PMID 18346197]. However, a different glucosinolate metabolism pathway that operates in intact cells results in production several unusual metabolites, as shown here. It should be noted that the reactions described in this pathway occur during normal growth, and not upon disruption of the cells by herbivore attack. The product of the PEN2 gene of Arabidopsis thaliana was reported to encode glucosylhydrolase that together with PEN3, an ATPbinding cassette (ABC) transporter, forms a defense system that restricts the growth of a broad spectrum of pathogens, including the nonadapted oomycete Phytophthora infestans, the adapted powdery mildews Golovinomyces orontii and Golovinomyces cichoracearum, and the necrotrophic fungus Plectosphaerella cucumerina [PMID 16293760]. Comparison of metabolites produced by a PEN2 mutant and the wild type revealed that the mutant lost the ability to produce two compounds, identified as raphanusamate and 3-(aminomethyl)indole. In addition, the mutant line accumulated high amounts of 4-methoxyglucobrassicin. These results indicated the presence of a novel glucosinolate metabolism pathway in which PEN2 acts as an atypical myrosinase. Characterization of purified PEN2 verified that it catalyzes the hydrolysis of both glucobrassicin and 4-methoxyglucobrassicin [PMID 19095900]. Furthermore, by identifying a monooxygenase (AT5G57220) that hydroxylates glucobrassicin (the first step in formation of 4-methoxyglucobrassicin), it was shown that biosynthesis and cleavage of the latter are essential for plant defense [PMID 19095900]. The likely source of sulfur in the final metabolites was assumed to be glutathione. This has been confirmed by performing metabolite profiling of a mutant lacking AT4G23100, encoding EC 6.3.2.2 [PMID 19095900].
